mibolerone
Rattus norvegicus, Comparative Toxicogenomics Database, MeSH C100075

Mibolerone binds to protein:
- Ar (PMID 14565775)
